Reaction: H(+) (MNXM1) + 2'-deoxyadenosine (MNXM625) + H2O (WATER) = NH4(+) (MNXM729302) + 2'-deoxyinosine (MNXM935)
Mass and charge balanced.
Compounds:
- H(+) (MNXM1; mnx:PROTON), H, charge 1, SMILES [H+]
- 2'-deoxyadenosine (MNXM625; chebi:17256), C10H13N5O3, charge 0, SMILES NC1=NC=NC2=C1N=CN2[C@H]1C[C@H](O)[C@@H](CO)O1
- H2O (WATER; mnx:WATER), H2O, charge 0, SMILES [H]O[H]
- NH4(+) (MNXM729302; chebi:28938), H4N, charge 1, SMILES [H][N+]([H])([H])[H]
- 2'-deoxyinosine (MNXM935; chebi:28997), C10H12N4O4, charge 0, SMILES O=C1NC=NC2=C1N=CN2[C@H]1C[C@H](O)[C@@H](CO)O1

The same reaction in each source database:
- BiGG: Deoxyinosine + Ammonium = Deoxyadenosine + H+ + H2O H2O
- KEGG: Deoxyadenosine + H2O <=> Deoxyinosine + Ammonia
- MetaCyc: 2'-deoxyadenosine + H2O + H+ => 2'-deoxyinosine + ammonium
- Rhea: 2'-deoxyadenosine + H2O + H(+) = 2'-deoxyinosine + NH4(+)
- SABIO-RK: H2O + Deoxyadenosine = NH3 + Deoxyinosine
- ModelSEED: H2O + H+ + Deoxyadenosine = NH3 + Deoxyinosine
- VMH: Water + h + 2-deoxyadenosine => Ammonium + Deoxyinosine
- VMH: h + Water + 2-deoxyadenosine => Ammonium + Deoxyinosine

Names: Deoxyadenosine deaminase; Deoxyadenosine deaminase, extracellular; deoxyadenosine aminohydrolase; Deoxyadenosine aminohydrolase; Adenosine deaminase; R02556; DADA; rxn145_m; rxn145_p; adenosine deaminase
EC numbers: 3.5.4.4 (adenosine deaminase)
Source identifiers: BiGG DADA, BiGG DADAe, KEGG R02556, MetaCyc ADDALT-RXN, Rhea 28190, SABIO-RK 281, ModelSEED rxn01858, ModelSEED rxn30004, ModelSEED rxn32203, ModelSEED rxn32204, VMH DADA, VMH DADAe
MetaNetX MNXR97076
